3-O-phospho-polymannosyl GlcNAc-diphospho-ditrans,octacis-undecaprenol 3-phospho-methyltransferase
EC 2.1.1.294
Class: Transferases > Transferring one-carbon groups > Methyltransferases
Systematic name: S-adenosyl-L-methionine:3-O-phospho-alpha-D-Man-(1->2)-alpha-D-Man-(1->2)-[alpha-D-Man-(1->3)-alpha-D-Man-(1->3)-alpha-D-Man-(1->2)-alpha-D-Man-(1->2)]n-alpha-D-Man-(1->3)-alpha-D-Man-(1->3)-alpha-D-Man-(1->3)-alpha-D-GlcNAc-diphospho-ditrans,octacis-undecaprenol 3-phospho-methyltransferase
Also called: WbdD; S-adenosyl-L-methionine:3-O-phospho-alpha-D-Man-(1->2)-alpha-D-Man-(1->2)-alpha-D-Man-(1->3)-alpha-D-Man-(1->3)-[alpha-D-Man-(1->2)-alpha-D-Man-(1->2)-alpha-D-Man-(1->3)-alpha-D-Man-(1->3)]n-alpha-D-Man-(1->3)-alpha-D-Man-(1->3)-alpha-D-GlcNAc-alpha-diphospho-ditrans,octacis-undecaprenol 3-phospho-methyltransferase

Reaction:
* S-adenosyl-L-methionine + 3-O-phospho-alpha-D-Man-(1->2)-alpha-D-Man-(1->2)-[alpha-D-Man-(1->3)-alpha-D-Man-(1->3)-alpha-D-Man-(1->2)-alpha-D-Man-(1->2)]n-alpha-D-Man-(1->3)-alpha-D-Man-(1->3)-alpha-D-Man-(1->3)-alpha-D-GlcNAc-diphospho-ditrans,octacis-undecaprenol = S-adenosyl-L-homocysteine + 3-O-methylphospho-alpha-D-Man-(1->2)-alpha-D-Man-(1->2)-[alpha-D-Man-(1->3)-alpha-D-Man-(1->3)-alpha-D-Man-(1->2)-alpha-D-Man-(1->2)]n-alpha-D-Man-(1->3)-alpha-D-Man-(1->3)-alpha-D-Man-(1->3)-alpha-D-GlcNAc-diphospho-ditrans,octacis-undecaprenol

Reactions in KEGG:
* S-Adenosyl-L-methionine + 3-O-Phospho-alpha-D-Man-(1->2)-alpha-D-Man-(1->2)-[alpha-D-Man-(1->3)-alpha-D-Man-(1->3)-alpha-D-Man-(1->2)-alpha-D-Man-(1->2)]n-alpha-D-Man-(1->3)-alpha-D-Man-(1->3)-alpha-D-Man-(1->3)-alpha-D-GlcNAc-diphospho-ditrans,octacis-undecaprenol <=> S-Adenosyl-L-homocysteine + 3-O-Methylphospho-alpha-D-Man-(1->2)-alpha-D-Man-(1->2)-[alpha-D-Man-(1->3)-alpha-D-Man-(1->3)-alpha-D-Man-(1->2)-alpha-D-Man-(1->2)]n-alpha-D-Man-(1->3)-alpha-D-Man-(1->3)-alpha-D-Man-(1->3)-alpha-D-GlcNAc-diphospho-ditrans,octacis-undecaprenol (R10658)

Substrates:
* S-adenosyl-L-methionine; 3-O-phospho-alpha-D-Man-(1->2)-alpha-D-Man-(1->2)-[alpha-D-Man-(1->3)-alpha-D-Man-(1->3)-alpha-D-Man-(1->2)-alpha-D-Man-(1->2)]n-alpha-D-Man-(1->3)-alpha-D-Man-(1->3)-alpha-D-Man-(1->3)-alpha-D-GlcNAc-diphospho-ditrans,octacis-undecaprenol

Products:
* S-adenosyl-L-homocysteine; 3-O-methylphospho-alpha-D-Man-(1->2)-alpha-D-Man-(1->2)-[alpha-D-Man-(1->3)-alpha-D-Man-(1->3)-alpha-D-Man-(1->2)-alpha-D-Man-(1->2)]n-alpha-D-Man-(1->3)-alpha-D-Man-(1->3)-alpha-D-Man-(1->3)-alpha-D-GlcNAc-diphospho-ditrans,octacis-undecaprenol

Comment:
* The enzyme is involved in the biosynthesis of the polymannose O-polysaccharide in the outer leaflet of the membrane of Escherichia coli serotype O9a. O-Polysaccharide structures vary extensively because of differences in the number and type of sugars in the repeat unit. The dual kinase/methylase WbdD also catalyses the preceding phosphorylation of alpha-D-Man-(1->2)-alpha-D-Man-(1->2)-[alpha-D-Man-(1->3)-alpha-D-Man-(1->3)-alpha-D-Man-(1->2)-alpha-D-Man-(1->2)]n-alpha-D-Man-(1->3)-alpha-D-Man-(1->3)-alpha-D-Man-(1->3)-alpha-D-GlcNAc-diphospho-ditrans,octacis-undecaprenol (cf. EC 2.7.1.181, polymannosyl GlcNAc-diphospho-ditrans,octacis-undecaprenol kinase).

Orthologs:
* O-antigen chain-terminating bifunctional methyltransferase/kinase (wbdD, K18827)

History:
* EC 2.1.1.294 created 2014, modified 2018

References:
* Clarke BR et al. Nonreducing terminal modifications determine the chain length of polymannose O antigens of Escherichia coli and couple chain termination to polymer export via an ATP-binding cassette transporter. J Biol Chem 279:35709-18 (2004) PMID:15184370
* Clarke BR et al. Coordination of polymerization, chain termination, and export in assembly of the Escherichia coli lipopolysaccharide O9a antigen in an ATP-binding cassette transporter-dependent pathway. J Biol Chem 284:30662-72 (2009) PMID:19734145
* Clarke BR et al. In vitro reconstruction of the chain termination reaction in biosynthesis of the Escherichia coli O9a O-polysaccharide: the chain-length regulator, WbdD, catalyzes the addition of methyl phosphate to the non-reducing terminus of the growing glycan. J Biol Chem 286:41391-401 (2011) PMID:21990359
* Liston SD et al. Domain interactions control complex formation and polymerase specificity in the biosynthesis of the Escherichia coli O9a antigen. J Biol Chem 290:1075-85 (2015) PMID:25422321
